1D-myo-inositol (1,2,5,6) tetrakisphosphate (cpd24651) in ModelSEED biochemistry

formula C6H8O18P4, charge -8, mass 500.0; SMILES O=P([O-])([O-])O[C@H]1[C@H](OP(=O)([O-])[O-])[C@@H](OP(=O)([O-])[O-])[C@H](O)[C@@H](O)[C@H]1OP(=O)([O-])[O-]; InChIKey MRVYFOANPDTYBY-XCMZKKERSA-F

Synonyms: D-myo-inositol (1,2,5,6) tetrakisphosphate; I(1,2,5,6)P4; Ins(1,2,5,6)P4

MetaCyc CPD-6742

Formed in:
- H2O + 1D-myo-inositol (1,2,3,5,6) pentakisphosphate <=> Phosphate + 1D-myo-inositol (1,2,5,6) tetrakisphosphate (rxn24266)
- H2O + Inositol 1,2,4,5,6-pentakisphosphate <=> Phosphate + 1D-myo-inositol (1,2,5,6) tetrakisphosphate (rxn24267)
- H2O + Inositol 1,2,3,5,6-pentakisphosphate <=> Phosphate + 1D-myo-inositol (1,2,5,6) tetrakisphosphate (rxn30887)
Consumed in:
- H2O + 1D-myo-inositol (1,2,5,6) tetrakisphosphate <=> Phosphate + 1D-myo-inositol (1,2,6) trisphosphate (rxn24268)